One subsystem of iECOK1_1307, a genome-scale metabolic model of Escherichia coli IHE3034: 37 reactions and 28 genes.

reaction | equation | compartment | EC | gene rule | PMID
Murein D,D-endopeptidase (murein3px4p) (periplasm) | H2O + Two disacharide linked murein units, tripeptide crosslinked tetrapeptide (A2pm->D-ala) (middle of chain) => Two linked disacharide tetrapeptide and tripeptide murein units (uncrosslinked, middle of chain) | periplasm | - | dacB or mepA or pbpG | -
Murein lytic transglycosylase (murein4p3p) (periplasm) | Two linked disacharide tetrapeptide and tripeptide murein units (uncrosslinked, middle of chain) => N-Acetyl-D-glucosamine(anhydrous)N-Acetylmuramyl-tripeptide + N-Acetyl-D-glucosamine(anhydrous)N-Acetylmuramyl-tetrapeptide | periplasm | - | mltE or ECOK1_2903 or mltC or slt or mltA or mltB | -
GlcNAc-anhMurNAc tripeptide transport in via proton symport (periplasm) | N-Acetyl-D-glucosamine(anhydrous)N-Acetylmuramyl-tripeptide [periplasm] + H+ [periplasm] => N-Acetyl-D-glucosamine(anhydrous)N-Acetylmuramyl-tripeptide [cytosol] + H+ [cytosol] | several | - | ampG | -
N-Acetyl-D-glucosamine(anhydrous)N-Acetylmuramyl-tripeptide amidase | N-Acetyl-D-glucosamine(anhydrous)N-Acetylmuramyl-tripeptide + H2O => L-alanine-D-glutamate-meso-2,6-diaminoheptanedioate + N-Acetyl-D-glucosamine(anhydrous)N-Acetylmuramic acid | cytosol | - | ampD | -
L-alanyl-gamma-D-glutamyl-meso-diaminopimelate hydrolase | L-alanine-D-glutamate-meso-2,6-diaminoheptanedioate + H2O => Meso-2,6-Diaminoheptanedioate + L-alanine-D-glutamate | cytosol | - | ECOK1_1540 | -
L-alanyl-gamma-glutamate epimerase | L-alanine-D-glutamate <=> L-alanine-L-glutamate | cytosol | 5.1.1.20 | ECOK1_1541 | -
L-alanyl-gamma-L-glutamate peptidase | L-alanine-L-glutamate + H2O => L-Alanine + L-Glutamate | cytosol | 3.4.13.18 | pepD | -
UDP-N-acetylmuramate:L-alanyl-gamma-D-glutamyl-meso-diaminopimelate ligase | L-alanine-D-glutamate-meso-2,6-diaminoheptanedioate + ATP + UDP-N-acetylmuramate => ADP + H+ + Phosphate + UDP-N-acetylmuramoyl-L-alanyl-D-gamma-glutamyl-meso-2,6-diaminopimelate | cytosol | - | mpl | -
N-Acetyl-D-glucosamine(anhydrous)N-Acetylmuramyl beta -1,4-N-acetylglucosaminidase | N-Acetyl-D-glucosamine(anhydrous)N-Acetylmuramic acid + H2O => N-Acetyl-D-glucosamine + 1,6-anhydrous-N-Acetylmuramate | cytosol | - | nagZ | -
N-acetylglucosamine kinase | N-Acetyl-D-glucosamine + ATP => N-Acetyl-D-glucosamine 6-phosphate + ADP + H+ | cytosol | 2.7.1.59 | nagK | -
1,6-anhydrous-N-Acetylmuramate kinase | 1,6-anhydrous-N-Acetylmuramate + ATP + H2O => N-acetylmuramate 6-phosphate + ADP + H+ | cytosol | - | ECOK1_1758 | -
N-Acetyl-D-glucosamine(anhydrous)N-Acetylmuramyl-tripeptide beta -1,4-N-acetylglucosaminidase | N-Acetyl-D-glucosamine(anhydrous)N-Acetylmuramyl-tripeptide + H2O => N-Acetyl-D-glucosamine + 1,6-anhydrous-N-Acetylmuramyl-tripeptide | cytosol | - | nagZ | -
Anhydrous-N-Acetylmuramyl-tripeptide amidase | 1,6-anhydrous-N-Acetylmuramyl-tripeptide + H2O => L-alanine-D-glutamate-meso-2,6-diaminoheptanedioate + 1,6-anhydrous-N-Acetylmuramate | cytosol | - | ampD | -
N-Acetyl-D-glucosamine(anhydrous)N-Acetylmuramyl-tripeptide amidase (periplasm) | N-Acetyl-D-glucosamine(anhydrous)N-Acetylmuramyl-tripeptide + H2O => L-alanine-D-glutamate-meso-2,6-diaminoheptanedioate + N-Acetyl-D-glucosamine(anhydrous)N-Acetylmuramic acid | periplasm | - | amiA or amiC or ECOK1_4683 | -
Tripeptide (LalaDgluMdap) transport via ABC system (periplasm) | L-alanine-D-glutamate-meso-2,6-diaminoheptanedioate [periplasm] + ATP [cytosol] + H2O [cytosol] => L-alanine-D-glutamate-meso-2,6-diaminoheptanedioate [cytosol] + ADP [cytosol] + H+ [cytosol] + Phosphate [cytosol] | several | - | mppA and oppB and oppC and oppD and oppF | -
GlcNAc-anhMurNAc transport in via proton symport (periplasm) | N-Acetyl-D-glucosamine(anhydrous)N-Acetylmuramic acid [periplasm] + H+ [periplasm] => N-Acetyl-D-glucosamine(anhydrous)N-Acetylmuramic acid [cytosol] + H+ [cytosol] | several | - | ampG | -
N-Acetyl-D-glucosamine(anhydrous)N-Acetylmuramyl-tetrapeptide amidase (periplasm) | N-Acetyl-D-glucosamine(anhydrous)N-Acetylmuramyl-tetrapeptide + H2O => L-alanine-D-glutamate-meso-2,6-diaminoheptanedioate-D-alanine + N-Acetyl-D-glucosamine(anhydrous)N-Acetylmuramic acid | periplasm | - | amiA or amiC or ECOK1_4683 | -
Tetrapeptide L,D-carboxypeptidase (periplasm) | L-alanine-D-glutamate-meso-2,6-diaminoheptanedioate-D-alanine + H2O => L-alanine-D-glutamate-meso-2,6-diaminoheptanedioate + D-Alanine | periplasm | - | - | -
Tetrapeptide (LalaDgluMdapDala) transport via ABC system (periplasm) | L-alanine-D-glutamate-meso-2,6-diaminoheptanedioate-D-alanine [periplasm] + ATP [cytosol] + H2O [cytosol] => L-alanine-D-glutamate-meso-2,6-diaminoheptanedioate-D-alanine [cytosol] + ADP [cytosol] + H+ [cytosol] + Phosphate [cytosol] | several | - | oppA and oppB and oppC and oppD and oppF | -
Tetrapeptide L,D-carboxypeptidase | L-alanine-D-glutamate-meso-2,6-diaminoheptanedioate-D-alanine + H2O => L-alanine-D-glutamate-meso-2,6-diaminoheptanedioate + D-Alanine | cytosol | - | ldcA | -
UDP-N-acetylmuramate:L-alanyl-gamma-D-glutamyl-meso-diaminopimelate-D-alanine ligase | L-alanine-D-glutamate-meso-2,6-diaminoheptanedioate-D-alanine + ATP + UDP-N-acetylmuramate => ADP + H+ + Phosphate + UDP-N-acetylmuramoyl-L-alanyl-D-gamma-glutamyl-meso-2,6-diaminopimelate-D-alanine | cytosol | - | mpl | -
UDP-N-acetylmuramoyl-L-alanyl-D-gamma-glutamyl-meso-2,6-diaminopimelate-D-alanine L,D-carboxypeptidase | H2O + UDP-N-acetylmuramoyl-L-alanyl-D-gamma-glutamyl-meso-2,6-diaminopimelate-D-alanine => D-Alanine + UDP-N-acetylmuramoyl-L-alanyl-D-gamma-glutamyl-meso-2,6-diaminopimelate | cytosol | - | ldcA | -
N-Acetyl-D-glucosamine(anhydrous)N-Acetylmuramyl-tetrapeptide L,D-carboxypeptidase (periplasmic) | N-Acetyl-D-glucosamine(anhydrous)N-Acetylmuramyl-tetrapeptide + H2O => D-Alanine + N-Acetyl-D-glucosamine(anhydrous)N-Acetylmuramyl-tripeptide | periplasm | - | - | -
GlcNAc-anhMurNAc tetrapeptide transport in via proton symport (periplasm) | N-Acetyl-D-glucosamine(anhydrous)N-Acetylmuramyl-tetrapeptide [periplasm] + H+ [periplasm] => N-Acetyl-D-glucosamine(anhydrous)N-Acetylmuramyl-tetrapeptide [cytosol] + H+ [cytosol] | several | - | ampG | -
N-Acetyl-D-glucosamine(anhydrous)N-Acetylmuramyl-tetrapeptide amidase | N-Acetyl-D-glucosamine(anhydrous)N-Acetylmuramyl-tetrapeptide + H2O => L-alanine-D-glutamate-meso-2,6-diaminoheptanedioate-D-alanine + N-Acetyl-D-glucosamine(anhydrous)N-Acetylmuramic acid | cytosol | - | ampD | -
N-Acetyl-D-glucosamine(anhydrous)N-Acetylmuramyl-tetrapeptide L,D-carboxypeptidase | N-Acetyl-D-glucosamine(anhydrous)N-Acetylmuramyl-tetrapeptide + H2O => D-Alanine + N-Acetyl-D-glucosamine(anhydrous)N-Acetylmuramyl-tripeptide | cytosol | - | ldcA | -
N-Acetyl-D-glucosamine(anhydrous)N-Acetylmuramyl-tetrapeptide beta -1,4-N-acetylglucosaminidase | N-Acetyl-D-glucosamine(anhydrous)N-Acetylmuramyl-tetrapeptide + H2O => N-Acetyl-D-glucosamine + 1,6-anhydrous-N-Acetylmuramyl-tetrapeptide | cytosol | - | nagZ | -
Anhydrous-N-Acetylmuramyl-tetrapeptide amidase | 1,6-anhydrous-N-Acetylmuramyl-tetrapeptide + H2O => L-alanine-D-glutamate-meso-2,6-diaminoheptanedioate-D-alanine + 1,6-anhydrous-N-Acetylmuramate | cytosol | - | ampD | -
Anhydrous-N-Acetylmuramyl-tetrapeptide L,D-carboxypeptidase | 1,6-anhydrous-N-Acetylmuramyl-tetrapeptide + H2O => D-Alanine + 1,6-anhydrous-N-Acetylmuramyl-tripeptide | cytosol | - | ldcA | -
Murein D,D-endopeptidase (murein5px4p) (periplasm) | H2O + Two disacharide linked murein units, pentapeptide crosslinked tetrapeptide (A2pm->D-ala) (middle of chain) => Two linked disacharide pentapeptide and tetrapeptide murein units (uncrosslinked, middle of chain) | periplasm | - | dacB or mepA or pbpG | -
Murein D,D-endopeptidase (murein4px4px4p) (periplasm) | H2O + Three disacharide linked murein units (tetrapeptide crosslinked tetrapeptide (A2pm->D-ala) & tetrapeptide corsslinked tetrapeptide (A2pm->D-ala)) (middle of chain) => Three disacharide linked murein units (tetrapeptide crosslinked tetrapeptide (A2pm->D-ala), one uncrosslinked tetrapaptide) (middle of chain) | periplasm | - | dacB or mepA or pbpG | -
Murein lytic transglycosylase (murein4px4p4p) (periplasm) | Three disacharide linked murein units (tetrapeptide crosslinked tetrapeptide (A2pm->D-ala), one uncrosslinked tetrapaptide) (middle of chain) => N-Acetyl-D-glucosamine(anhydrous)N-Acetylmuramyl-tetrapeptide + Two disacharide linked murein units, tetrapeptide corsslinked tetrapeptide (A2pm->D-ala) (middle of chain) | periplasm | - | mltB or mltE or mltC or ECOK1_2903 or slt or mltA | -
Murein D,D-endopeptidase (murein4px4p) (periplasm) | H2O + Two disacharide linked murein units, tetrapeptide corsslinked tetrapeptide (A2pm->D-ala) (middle of chain) => Two linked disacharide tetrapeptide murein units (uncrosslinked, middle of chain) | periplasm | - | dacB or mepA or pbpG | -
Murein lytic transglycosylase (murein4p4p) (periplasm) | Two linked disacharide tetrapeptide murein units (uncrosslinked, middle of chain) => 2 N-Acetyl-D-glucosamine(anhydrous)N-Acetylmuramyl-tetrapeptide | periplasm | - | ECOK1_2903 or mltC or slt or mltA or mltB or mltE | -
Murein L,D-endopeptidase (murein3px3p) (periplasm) | H2O + Two disacharide linked murein units, tripeptide crosslinked tripeptide (A2pm->A2pm) (middle of chain) => Two linked disacharide tripeptide murein units (uncrosslinked, middle of chain) | periplasm | - | - | -
Murein lytic transglycosylase (murein3p3p) (periplasm) | Two linked disacharide tripeptide murein units (uncrosslinked, middle of chain) => 2 N-Acetyl-D-glucosamine(anhydrous)N-Acetylmuramyl-tripeptide | periplasm | - | mltE or mltC or ECOK1_2903 or slt or mltA or mltB | -
Murein L,D-endopeptidase (murein5px3p) (periplasm) | H2O + Two disacharide linked murein units, pentapeptide corsslinked tripeptide (A2pm->A2pm) (middle of chain) => Two linked disacharide pentapeptide and tripeptide murein units (uncrosslinked, middle of chain) | periplasm | - | - | -

Subsystem: Murein Recycling